Automatic matches of the figure's words to Homo sapiens gene names (unchecked): NGLY1, NRF1, OGT, USP15
Automatic matches of the figure's words to Mus musculus gene names (unchecked): Ngly1, Nrf1, Ogt, Usp15, Fut2b

Caption: Molecular players involved in the NRF1 pathway. This model depicts our current understanding of the Nrf1 pathway. During biosynthesis, Nrf1 p120 is inserted into the endoplasmic reticulum (ER) membrane via the Sec61 pathway in a type II (Clumen/Ncytosol) orientation. The domains close to the C-terminus of p120 are glycosylated in the ER lumen. Under unperturbed conditions, p120 is ubiquitinated by HRD1, retrotranslocated by the action of ATPase p97, deglycosylated by NGLY1, and degraded by the proteasome. When the proteasome is inhibited, retrotranslocated p120 is deglycosylated and additionally cleaved by the protease DDI2 and the active fragment p110 migrates to the nucleus to induce transcription of proteasome subunit (PSM) genes. The activity of Nrf1 p110 in the nucleus is influenced by cofactors such as small Maf (sMaf) proteins, TIP60, FBW7α, GSK3, β-TrCP, and USP15. Although CK2 is depicted in the nucleus, the compartment where it phosphorylates NRF1 is currently unclear. Details and references are provided in the text.
Paper: Regulation of NRF1, a master transcription factor of proteasome genes: implications for cancer and neurodegeneration. Amy Northrop, et al. Mol Biol Cell. 2020 Sep 15;31(20):2158-2163. PMC7550695, F1
Pathway figure: Molecular players involved in the NRF1 pathway
